A mathematical model


Rules and equations
- d(F6P)/dt = V_hk - (V_pfk - V_pfk2)
- d(F26P)/dt = V_pfk2
- d(GAP)/dt = 2 * V_pfk - V_pk
- d(PYR)/dt = V_pk - (V_op + V_ldh)
- d(LAC)/dt = 2.25 * V_ldh + V_lac
- d(ATP)/dt = (2 * V_pk + 15 * V_op + V_ck - (V_hk + V_pfk + V_pfk2 + V_ATPase)) * (1 - dAMP_dATP)^(-1)
- d(PCr)/dt = -V_ck
- V_hk = Vmax_hk * ATP / (ATP + Km_ATP_hk) * (1 + (F6P / KI_F6P)^4)^(-1)
- V_op = Vmax_op * PYR / (PYR + Km_PYR_op) * ADP / (ADP + Km_ADP_op) * 1 / (1 + 0.1 * ATP / ADP)
- V_ldh = kf_ldh * PYR - kr_ldh * LAC
- V_ck = kf_ck * PCr * ADP - kr_ck * Cr * ATP
- Cr = PCrtot - PCr
- ADP = ATP / 2 * (-Q_adk + sqrt(u))
- u = Q_adk^2 + 4 * Q_adk * (ANP / ATP - 1)
- dAMP_dATP = -1 + Q_adk / 2 + -0.5 * sqrt(u) + Q_adk * ANP / (ATP * sqrt(u))
- AMP = ANP - (ATP + ADP)
- ATP_inh = ((1 + nATP * ATP / KI_ATP) / (1 + ATP / KI_ATP))^4
- V_pfk = Vmax_pfk * F6P / (F6P + Km_F6P_pfk) * ATP / (ATP + Km_ATP_pfk) * F26P / (F26P + Km_F26P_pfk) * ATP_inh * AMP_act
- V_pfk2 = Vmaxf_pfk2 * ATP / (ATP + Km_ATP_pfk2) * F6P / (F6P + Km_F6P_pfk2) * AMP_pfk2 - Vmaxr_pfk2 * F26P / (F26P + Km_F26P_pfk2)
- V_pk = Vmax_pk * GAP / (GAP + Km_GAP_pk) * ADP / (ADP + Km_ADP_pk) * ATP_inh
- AMP_act = ((1 + AMP / Ka_AMP) / (1 + nAMP * AMP / Ka_AMP))^4
- v_stim = stim * (v1_n + v2_n * (time - to) / t_n_stim * exp(-(time - to) * unitpulseSB / t_n_stim)) * unitpulseSB
- V_ATPase = Vmax_ATPase * ATP / (ATP + Km_ATP) * (1 + v_stim)
- V_lac = Vlac_0 * (1 + v_stim * K_LAC) - K_LAC_eff * LAC
- unitpulseSB = {1 if time >= to and time <= to + tend; otherwise 0}
- AMP_pfk2 = (AMP / Kamp_pfk2)^nh_amp / (1 + (AMP / Kamp_pfk2)^nh_amp)

Parameters
F6P = 0.2; F26P = 0.001; GAP = 0.0405; PYR = 0.1; LAC = 0.5; ATP = 2.402; PCr = 18.14; Vmax_hk = 2.5; Km_ATP_hk = 0.5; KI_F6P = 0.068; Vmax_pfk = 3.85; Km_ATP_pfk = 0.05
Km_F6P_pfk = 0.18; Km_F26P_pfk = 0.01; Vmaxf_pfk2 = 0; Vmaxr_pfk2 = 0; Km_ATP_pfk2 = 0.05; Km_F6P_pfk2 = 0.01; Km_F26P_pfk2 = 0.0001; Vmax_pk = 5; Km_ADP_pk = 0.005; Km_GAP_pk = 0.4; Vmax_op = 1; Km_ADP_op = 0.005
Km_PYR_op = 0.5; kf_ldh = 0; kr_ldh = 0; kf_ck = 0; kr_ck = 0; PCrtot = 20; Vmax_ATPase = 0.9355; Km_ATP = 0.5; Vlac_0 = 0.355; K_LAC_eff = 0.71; K_LAC = 0.641; nATP = 0.4
KI_ATP = 1; nAMP = 0.5; Ka_AMP = 0.05; stim = 1; to = 50; tend = 200; v1_n = 0.5; v2_n = 0; t_n_stim = 2; ANP = 2.51; Q_adk = 0.92; Kamp_pfk2 = 0.005
nh_amp = 2

This is Cloutier2009_EnergyMetabolism_ModelC (BioModels MODEL1006230068).

Publication: PMID 19828503

This a model from the article:
The control systems structures of energy metabolism.
Cloutier M, Wellstead P. J R Soc Interface 2010 Apr 6;7(45):651-65 19828503 ,
Abstract:
The biochemical regulation of energy metabolism (EM) allows cells to modulate their energetic output depending on available substrates and requirements. To this end, numerous biomolecular mechanisms exist that allow the sensing of the energetic state and corresponding adjustment of enzymatic reaction rates. This regulation is known to induce dynamic systems properties such as oscillations or perfect adaptation. Although the various mechanisms of energy regulation have been studied in detail from many angles at the experimental and theoretical levels, no framework is available for the systematic analysis of EM from a control systems perspective. In this study, we have used principles well known in control to clarify the basic system features that govern EM. The major result is a subdivision of the biomolecular mechanisms of energy regulation in terms of widely used engineering control mechanisms: proportional, integral, derivative control, and structures: feedback, cascade and feed-forward control. Evidence for each mechanism and structure is demonstrated and the implications for systems properties are shown through simulations. As the equivalence between biological systems and control components presented here is generic, it is also hypothesized that our work could eventually have an applicability that is much wider than the focus of the current study.
This model was taken from the CellML repository and automatically converted to SBML.
The original model was: Cloutier M, Wellstead P. (2009) - version=1.0
The original CellML model was created by:
Catherine Lloyd
The University of Auckland